Caption: Schematic model of the signalling pathways involved in smooth muscle contraction. Acetylcholine (ACh) activates the G-protein-coupled M2 and M3 muscarinic receptors, resulting in the activation of several signalling cascades. M2 activates Raf/mitogen-activated protein kinase (MAPK) kinase (MEK) signalling, which, in turn, activates extracellular signal-regulated kinase (ERK) 1/2 and their downstream regulators of contraction, including high-molecular-weight caldesmon (h-caldesmon). Through activation of myosin light chain kinase (MLCK) and ERK1/2, intracellular Ca2+ and integrin-linked kinase (ILK) promote phosphorylation (P) of 20-kDa myosin light chain (MLC20). Only a few of the likely effector molecules involved in this pathway are depicted. DAG: diacylglycerol; PKC: protein kinase C; IP3: inositol 1,4,5-trisphosphate; CaM: calmodulin; PI3K: phosphatidylinositol-3′-kinase; Hsp27: 27-kDa heat shock protein.
Paper: MEK modulates force-fluctuation-induced relengthening of canine tracheal smooth muscle. M.L. Dowell, et al. Eur Respir J. ;36(3):630-637. PMC3918254, F5
Pathway figure: Signalling pathways involved in smooth muscle contraction
